MIR658 (Homo sapiens): relations recorded in Comparative Toxicogenomics Database

MIR658 is affected by Benzo[k]fluoranthene [PMID 23993976]; tetraphene [PMID 23993976].